PF4: pathway-derived functional interactions
Reactome functional interaction network. Organism: Homo sapiens.

- PF4 acts on [activation, same complex, shared input] GNAI1, GNAI2, GNAI3, GNB1, GNG2.
- PF4 acts on [activation] F2, GNAO1, GNAZ, MAP2K3, MAP2K6, PROC, PROCR, THBD.
- PF4 is functionally linked, without direction, to [same complex, shared input] CXCR2, CXCR3, GNAT3.
- PF4 is functionally linked, without direction, to [shared input] CXCL10, CXCL11, CXCL9.
- PF4 is inhibited by (-) [inhibition] GPSM1, GPSM3.